MNXR105576: Amino Acid-Polyamine-Organocation (APC)

Reaction: L-asparagine [side 1] + L-tyrosine [side 2] = L-asparagine [side 2] + L-tyrosine [side 1]
Mass and charge balanced. Transport between compartments.
Compounds:
- L-asparagine (MNXM1107821; chebi:58048), C4H8N2O3, charge 0, SMILES NC(=O)C[C@H]([NH3+])C(=O)[O-]
- L-tyrosine (MNXM76; chebi:58315), C9H11NO3, charge 0, SMILES [NH3+][C@@H](CC1=CC=C(O)C=C1)C(=O)[O-]
EC numbers: 2.A.3.8.1

The same reaction in each source database:
- BiGG r1630 (Amino Acid-Polyamine-Organocation (APC)): L-Tyrosine [cytosol] + L-Asparagine [extracellular] = L-Asparagine [cytosol] + L-Tyrosine [extracellular]
- VMH r1630: L-asparagine [cytosol] + L-tyrosine [extracellular] => L-asparagine [extracellular] + L-tyrosine [cytosol]
